Hypothetical representation of regulation of calcium ion [Ca2+]i homeostasis by PKD-related proteins and summary of potential novel therapeutic interventions targeting major downstream effects of mutations disrupting this pathway
AUTOSOMAL RECESSIVE POLYCYSTIC KIDNEY DISEASE AND CONGENITAL HEPATIC FIBROSIS: SUMMARY STATEMENT OF A FIRST NATIONAL INSTITUTES OF HEALTH/OFFICE OF RARE DISEASES CONFERENCE. Meral Gunay-Aygun, et al. J Pediatr. ;149(2):159-164. PMC2918414, F1

Hypothetical representation of regulation of calcium ion [Ca2+]i homeostasis by PKD-related proteins and summary of potential novel therapeutic interventions targeting major downstream effects of mutations disrupting this pathway. In response to mechanical stimulation of primary cilium, polycystin-1/2 complex mediates Ca2+ entry into cell. This triggers Ca2+ release from endoplasmic reticulum (ER). Fibrocystin (FC) may regulate [Ca2+]i homeostasis by its interaction with polycystin-2 (PC2) and Ca2+-modulating cyclophilin ligand (CAML). Major downstream effects from disruptions of this pathway include elevated cAMP, up-regulated and apically mislocalized epidermal growth factor receptor (EGFR) and up-regulated vasopressin V2 receptor (V2R). Cellular content of cAMP is determined by balance between activities of synthesizing adenylyl cyclases (AC) and catabolizing cAMP phosphodiesterases (PDE). Adenylyl cyclase VI (AC-VI), predominant AC in collecting duct epithelial cells, is stimulated by αs-subunit of heteromeric G proteins (Gs) and is inhibited by Gi and by Ca2+. Activation of V2R by vasopressin increases cAMP production. Somatostatin and vasopressin V2 receptor antagonists inhibit cAMP production. PDE1 and PDE4 are predominant PDEs in collecting duct principal cells. PDE1 is activated by Ca2+/calmodulin. PKA, Protein kinase A; Src, membrane-associated tyrosine-specific kinase; V2RA, vasopressin 2 receptor antagonist; Src inh, Src inhibitors; EGFRTKI, epidermal growth factor receptor tyrosine kinase inhibitor. Modified from VE Torres and PC Harris: Mechanisms of disease: autosomal dominant and recessive polycystic kidney diseases. Nat Clin Pract Nephrol 2006;2:40-55.
